CSK
Organism: Homo sapiens
Modification: phosphorylation
Protein name: Tyrosine-protein kinase CSK

Substrates and sites (the sources may list a subunit or partner of the modifying enzyme):
CSK: Tyr304 [HPRD, KEA, RLIMS-P, SIGNOR; PMID 9148770]
CTNNB1: Tyr86 [dbPTM; PMID 11279024]; Tyr654 [dbPTM; PMID 11279024]
FGR: Tyr523 [HPRD, KEA, Li2012, PhosphoNetworks, PhosphoSite, SIGNOR, phosphoELM; PMID 7515063, 8612628]
FYN: Tyr476 [HPRD, KEA, PhosphoNetworks; PMID 18691976, 1985196]; Tyr528 [HPRD, KEA; PMID 18691976, 1985196]; Tyr531 [HPRD, KEA, PhosphoSite, REACH, RLIMS-P, dbPTM, phosphoELM; PMID 18691976, 1985196, 10366594, 25720756, 9647655, 1533589, 1699196, 19369195]
GSN: Tyr35 [KEA; PMID 10210201]; Tyr86 [HPRD, KEA, PhosphoSite; PMID 10210201]; Tyr358 [KEA; PMID 10210201]; Tyr409 [HPRD, KEA, PhosphoSite; PMID 10210201]; Tyr414 [HPRD, KEA; PMID 10210201]; Tyr465 [HPRD, KEA, PhosphoSite, phosphoELM; PMID 10210201]; Tyr552 [KEA; PMID 10210201]; Tyr600 [KEA; PMID 10210201]; Tyr603 [HPRD, KEA, PhosphoSite; PMID 10210201]; Tyr651 [HPRD, KEA, PhosphoSite; PMID 10210201]
HCK: Tyr411 [NCI-PID, PhosphoSite; PMID 11489946, 14967142, 16537894]; Tyr522 [HPRD, KEA, PhosphoSite, phosphoELM; PMID 10644735, 11976726]
LCK: Tyr505 [HPRD, KEA, PhosphoSite, REACH, RLIMS-P, SIGNOR, Sparser, phosphoELM; PMID 12485116, 15144186, 16497976, 18691976, 19901323, 15592455, 15743820, 89123626, 8945479, 10462741, 11181701, 14610046, 1639064, 20346773, 20813252, 22426112, 22507872, 22566970, 24227778, 24463463, 24764511, 24816556, 25595912, 25979654, 27045023, 27460989, 27547268, 28448599, 28522807, 31641081, 33684096, 8183556, 8193535]
LYN: Tyr508 [HPRD, KEA, PhosphoNetworks, PhosphoSite, REACH, SIGNOR, phosphoELM; PMID 16497976, 18452278, 18669648, 18691976, 19651622, 19901323, 20068231, 8612628, 10415030, 1722201, 9171348, 15626731, 22711887]
MAPK15: Thr175 [HPRD, KEA, PhosphoSite; PMID 11875070]; Tyr177 [HPRD, KEA, PhosphoSite; PMID 11875070]
MDM2: Tyr281 [REACH, SIGNOR, Sparser; PMID 25624478, 33557090, 33670160]; Tyr302 [REACH, SIGNOR, Sparser; PMID 25624478, 33557090, 33670160]
MUC1: Tyr1229 [dbPTM; PMID 11152665, 11483589, 14521915, 17545600, 18083107]
PECAM1: Tyr713 [SIGNOR; PMID 9624175]
PIP5K1C: Tyr649 [dbPTM; PMID 15738269]
PTPRC: Tyr1218 [PhosphoSite, SIGNOR, phosphoELM; PMID 7507203]
PXN: Tyr40 [HPRD, KEA, PhosphoSite, phosphoELM; PMID 11695992]; Tyr88 [HPRD, KEA, PhosphoSite, phosphoELM; PMID 11695992, 17389395, 18707149]
RGS16: Tyr168 [HPRD, KEA, PhosphoSite, phosphoELM; PMID 11602604, 12588871]
SRC: Tyr419 [NCI-PID, PhosphoSite, REACH; PMID 11489946, 14967142, 16537894, 24632723, 26751575, 31287657]; Tyr530 [HPRD, KEA, NCI-PID, PhosphoNetworks, PhosphoSite, REACH, RLIMS-P, SIGNOR, Sparser, dbPTM, phosphoELM; PMID 12387813, 12468645, 3103926, 7678701, 9208935, 10838156, 11007482, 1383688, 15363460, 15845350, 16168436, 16227616, 18614016, 19827767, 20337577, 20525307, 20657842, 21442427, 21632985, 21940449, 22323292, 22689825, 22823952, 23159740, 23378895, 23571270, 24632723, 25372749, 25523213, 26030592, 26234813, 26453921, 26868366, 27294960, 27391443, 27888154, 28178691, 28326224, 28784162, 28974561, 30899760, 31287657, 32069833, 32132891, 33079227, 7592628, 7680927, 9363641, 9523754, 19369195, 19534553, 7525268]
YES1: Tyr521 [KEA; PMID 16439366]; Tyr537 [HPRD, PhosphoNetworks, PhosphoSite, dbPTM, phosphoELM; PMID 15592455, 18083107, 18691976, 19369195]